Exploring effects of DNA methylation and gene expression on pan-cancer drug response by mathematical models
Exploring effects of DNA methylation and gene expression on pan-cancer drug response by mathematical models. Wenhua Lv, et al. Exp Biol Med (Maywood). 2021 Jul;246(14):1626-1642. PMC8326438, F10

Target genes in modules of DGWI network are involved in cancer pathways and PI3K-AKT signaling pathway. (a) Drug targets and cancer driver genes in cluster 1; (b) Genes in cluster 1 are involved in human cancer pathway. (c) Drug targets and cancer driver genes in cluster 2; (d) Genes in cluster 2 are involved in PI3K-AKT signaling pathway. Drugs and gene are marked with diamonds and circles, orange circles represent drug targets. Cancer driver genes are marked by rectangles. Protein coding products of genes in clusters are marked by pink rectangles in pathways. (A color version of this figure is available in the online journal.)

Possible Homo sapiens genes, matched automatically to the figure's text: ZNF414, CABLES1, RHOBTB1, TMEM106B, BRI3, PRP4K, THBS1, ACSS1, AKR1C1, ARID2, DAB2, CHST13, PBX2, ACVR1, VPS37D, RHEB, PRKD1, RHOA, TFAP2C, DAG1, LIAS, PTPRF, TGFBR3, PHIP, HSPB8, IGSF3, RPUSD2, C1QL1, PNN, SLC43A3, CHSY3, CTNND1, AMOTL2, ARMC9, ARHGAP5, CTCF, GPR132, BCL11A, RBPMS, LRP1, WFS1, WNK3, GMEB1, TMEM132A, SYK, RAC2, ABCC3, SLC35F5, NIN, FRMD5, DCLK2, FTH1, EPS8, FH, SHANK3, GMFG, HNRNPC, CRIM1, SRGAP1, TRPC1, RHBDF1, VAMP3, RASSF5, PTGS1, PLEKHH1, NOL3, SNAP23, ANKRD44, LMCD1, CD63, TSKU, GPC1, S100A11, AREG, RPS3A, SCARA3, RRP1, PGM3, AHNAK2, CLU, SHISA4, CAP2, DLAT, RAN, RASSF2, HMGB1, TRABD, ARHGAP29, ARHGAP21, DDX6, NGRN, TMED10, CBR3, CD2, CREG2, SYNM, CTSZ, WIPF1, LAMA3, CTSB, TRIOBP, EGFR, XBP1, TRIM13, GOLGA5, CAMK2N1, CAPN2, RCC2, EXOSC9, TAF4B, SYDE1, ZNF169, MCM6, RAB17, KRT8, HELB, TMBIM1, CAST, ILF3, ACADM, AQP11, NPEPL1, MRPS30, GPN3, FASTK, ATXN2L, BIRC7, NASP, VEGFC, CYB5R1, HGF, KIT, FLT3, BCR, CD19, RAC1, PTEN, CD37
